4-amino-1-(6-chloro-2-pyridyl)piperidine hydrochloride
Mus musculus, Comparative Toxicogenomics Database, MeSH C083009

4-amino-1-(6-chloro-2-pyridyl)piperidine hydrochloride results in decreased phosphorylation of protein:
- Ppp1r1b (PMID 11880652)
